Organism: Herminiimonas arsenicoxydans

Sub-pathway: L-isoleucine from 2-oxobutanoate
Step 2 of 4: Ketol-acid reductoisomerase (NADP(+)), gene ilvC (HEAR1239), UniProt A4G4H8, EC 1.1.1.86
  (2R)-2,3-dihydroxy-3-methylbutanoate + NADP(+) = (2S)-2-acetolactate + NADPH + H(+) [RHEA:22068]
  (2R,3R)-2,3-dihydroxy-3-methylpentanoate + NADP(+) = (S)-2-ethyl-2-hydroxy-3-oxobutanoate + NADPH + H(+) [RHEA:13493]
  Cofactors: Mg(2+)
  Evidence for the pathway: by sequence model
Step 3 of 4: Dihydroxy-acid dehydratase, gene ilvD (HEAR0734), UniProt A4G341, EC 4.2.1.9
  (2R)-2,3-dihydroxy-3-methylbutanoate => 3-methyl-2-oxobutanoate + H2O [RHEA:24809]
  (2R,3R)-2,3-dihydroxy-3-methylpentanoate => (S)-3-methyl-2-oxopentanoate + H2O [RHEA:27694]
  Cofactors: [2Fe-2S] cluster, Mg(2+)
  Evidence for the pathway: by sequence model

Pathway: L-isoleucine biosynthesis (amino-acid biosynthesis) in Herminiimonas arsenicoxydans.
